(1E,4E)-1,5-bis(2-methoxyphenyl)penta-1,4-dien-3-one
Homo sapiens, Comparative Toxicogenomics Database, MeSH C571782

(1E,4E)-1,5-bis(2-methoxyphenyl)penta-1,4-dien-3-one results in increased activity of protein:
- TFEB (PMID 34842334)

Interactions in context:
- (1E,4E)-1,5-bis(2-methoxyphenyl)penta-1,4-dien-3-one inhibits the reaction [lead acetate results in decreased expression of LAMP1 protein] (PMID 34842334)
- (1E,4E)-1,5-bis(2-methoxyphenyl)penta-1,4-dien-3-one inhibits the reaction [lead acetate results in increased expression of SQSTM1 protein] (PMID 34842334)

Effects on cell and tissue processes:
- (1E,4E)-1,5-bis(2-methoxyphenyl)penta-1,4-dien-3-one inhibits the reaction [lead acetate results in increased pH elevation], in Hep G2 Cells, Lysosomes (PMID 34842334)
- (1E,4E)-1,5-bis(2-methoxyphenyl)penta-1,4-dien-3-one inhibits the reaction [lead acetate results in increased protein lipidation involved in autophagosome assembly], in Hep G2 Cells (PMID 34842334)
